Organism: Homo sapiens
Source: PhosphoSitePlus regulatory sites

Modified sites with a known effect (2):
- T1415 phosphorylation: VTKRAIStPEKSISD | function: molecular association, regulation; phosphorylation | process: cell cycle regulation; chromatin organization, altered | protein binding: PLK1 (induced) | PMID 21498573; 30626720
- S1419 phosphorylation: AISTPEKsISDVTFG | process: cell cycle regulation | PMID 21498573

Protein: NCAPD3 (non-SMC condensin II complex subunit D3)
Protein type: Cell cycle regulation
UniProt: P42695
